Possible Homo sapiens genes, matched automatically to the figure's text: GCLC, ABCG2, ANGPT2

Caption: Estrogen receptor-mediated mechanisms influencing therapy responses in urological tumors. a. Tamoxifen competitively binds to estrogen receptor alpha, inhibiting the binding of estrogen receptors to ERE, thereby reducing the transcription and translation of the NRF2 gene. The decrease in NRF2 protein leads to the downregulation of antioxidant genes (such as GCLC) and multidrug resistance-related genes (such as ABCC2, ABCB1, Bcl-2, etc.). The accumulation of ROS results in enhanced oxidative stress in cells, making cancer cells more sensitive to enzalutamide due to oxidative damage. b. Estrogen can reduce the adhesion and internalization of BCG in bladder cancer cells through estrogen receptors, while also inhibiting the recruitment of monocytes and macrophages, thus diminishing the efficacy of BCG. Fulvestrant can counteract this effect of estrogen and promote the release of IL-6 from bladder cancer tissue to recruit monocytes/macrophages, which in turn can secrete TNF-α to inhibit the growth of bladder cancer cells. c. Sunitinib can upregulate the expression of lncRNA-ECVSR, enhancing the stability of ERβ mRNA, thereby promoting the expression levels of ERβ. ERβ binds to the estrogen response elements (ERE) in the promoter region of HIF2α, upregulating HIF2α expression, which ultimately promotes the characteristics of cancer stem cells (CSCs) and the formation of VM (vasculogenic mimicry). Additionally, ERβ can regulate angiogenesis through the ANGPT-2/Tie-2 signaling pathway. Faslodex can target ERβ, inhibiting the ERβ/ANGPT-2/Tie-2 pathway, and enhance the therapeutic effect of sunitinib on RCC (Renal Cell Carcinoma)
Paper: The Role of Estrogen Signaling Pathway and Targeted Therapy Exploration in Urological Tumors. Cunzhen Ma, et al. Int J Biol Sci. 2026;22(3). PMC12836535, F4
Pathway figure: Estrogen receptor-mediated mechanisms influencing therapy responses in urological tumors
